T-box(Ser) regulon
Lactobacillus sakei subsp. sakei 23K, RegPrecise 3

Biological process: Amino acid metabolism
Effector: Ser-tRNA
Regulator family: RF00230
Regulog: T-box(Ser) - Lactobacillaceae
Regulator type: RNA regulatory element
Size: 1 genes in 1 operons
Method: comparative genomics reconstruction; positions are relative to the first gene's start codon

Regulated operons:
- serS. Element: GAAAAACACGTGAAT... at -257 (score 79.1). Genes: serS (LSA1803): Seryl-tRNA synthetase (EC 6.1.1.11).
